A KEGG ortholog group

Functional classification
* KEGG Orthology (KO) > Brite Hierarchies > Protein families: metabolism > Lipopolysaccharide biosynthesis proteins
* Enzymes > 2. Transferases > 2.4  Glycosyltransferases > 2.4.1  Hexosyltransferases > 2.4.1.381  dTDP-Rha:alpha-D-Man-(1->3)-alpha-D-Gal diphosphoundecaprenol alpha-1,2-rhamnosyltransferase
* Lipopolysaccharide biosynthesis proteins > O-antigen repeat unit

The ortholog described above: O-antigen biosynthesis alpha-1,2-rahmnosyltransferase
KEGG ortholog K25198
Symbol: rfbQ, wbaQ
EC: 2.4.1.381

Cross-references
* COG: COG0463
* CAZy: GT2

References
* Liu D et al. Glycosyl transferases of O-antigen biosynthesis in Salmonella enterica: identification and characterization of transferase genes of groups B, C2, and E1. J Bacteriol 175:3408-13 (1993) PMID:7684736
